AIMP1
Organism: Homo sapiens

Complexes listed under this subunit:
1. AIMP1 x2 [PDB; PDB:1euj]
2. ArgRS-GlnRS-AIMP1 complex: QARS1, RARS1, AIMP1 [CORUM, PDB; PMID 25288775; PDB:4r3z]